Organism: Homo sapiens

Regulation collected from pathway and interaction resources:
NEK6 (Serine/threonine-protein kinase Nek6) activates (majority of sources) or inhibits [this gene product] [HINT, PhosphoSite, REACH, SIGNOR, SPIKE, Sparser; PMID 17353931, 31409757, 17145710]
NEK7 (Serine/threonine-protein kinase Nek7) activates (majority of sources) or inhibits [this gene product] [REACH, SIGNOR, Sparser; PMID 31409757]
AR (Androgen receptor) regulates transcription of [this gene product] [HTRIdb; PMID 20610535]
FOXP3 (Forkhead box protein P3) regulates transcription of [this gene product] [HTRIdb; PMID 20554955]
hsa-miR-1-3p targets the mRNA of [this gene product] [miRecords; PMID 15685193]
Small molecules without a cited paper, each acts on [this gene product]: 10184653, 104741, 11626560, 11707110, 135565923, 24826799, 25141092, 25183872, 44462760, 49803313, 49806720, 5284616, 57379345, 68165256, 71731823 [CancerDrugsDB]
Phosphorylation at Ser144 by NEK6 [PhosphoSite, REACH, SIGNOR, Sparser; PMID 31409757]; NEK7 [REACH, SIGNOR, Sparser; PMID 31409757]
Phosphorylation at Ser146 by NEK6 [REACH, SIGNOR, Sparser; PMID 31409757]; NEK7 [REACH, SIGNOR, Sparser; PMID 31409757]
Binding partners, no direction known: ARIH2 [HPRD, SPIKE; PMID 16169070]; ARL4D [HPRD, SPIKE; PMID 16169070]

Intercellular roles and location: intracellular, transmembrane

Target: EML4
Identifier: Q9HC35
Protein name: Echinoderm microtubule-associated protein-like 4